RHEA:32115: 2,4-dihydroxy-1,4-benzoxazin-3-one-glucoside dioxygenase

Enzyme classification: EC 1.14.11.59, 2,4-dihydroxy-1,4-benzoxazin-3-one-glucoside dioxygenase
Equation: DIBOA beta-D-glucoside + 2-oxoglutarate + O2 = TRIBOA beta-D-glucoside + succinate + CO2
Participants:
- DIBOA beta-D-glucoside [DIBOA β-D-glucoside]: CHEBI:63670; formula C14H17NO9, charge 0; SMILES O=C1[C@@H](O[C@@H]2O[C@H](CO)[C@@H](O)[C@H](O)[C@H]2O)Oc2ccccc2N1O
- 2-oxoglutarate [2-oxoglutarate(2−)]: CHEBI:16810; formula C5H4O5, charge -2; SMILES O=C([O-])CCC(=O)C(=O)[O-]
- O2 [dioxygen]: CHEBI:15379; formula O2, charge 0; SMILES O=O
- TRIBOA beta-D-glucoside [TRIBOA β-D-glucoside]: CHEBI:63671; formula C14H17NO10, charge 0; SMILES O=C1[C@@H](O[C@@H]2O[C@H](CO)[C@@H](O)[C@H](O)[C@H]2O)Oc2cc(O)ccc2N1O
- succinate [succinate(2−)]: CHEBI:30031; formula C4H4O4, charge -2; SMILES O=C([O-])CCC(=O)[O-]
- CO2 [carbon dioxide]: CHEBI:16526; formula CO2, charge 0; SMILES O=C=O
Reaction SMILES (left to right): O=C1[C@@H](O[C@@H]2O[C@H](CO)[C@@H](O)[C@H](O)[C@H]2O)OC2=CC=CC=C2N1O.O=C([O-])CCC(=O)C(=O)[O-].O=O>>O=C1[C@@H](O[C@@H]2O[C@H](CO)[C@@H](O)[C@H](O)[C@H]2O)OC2=CC(O)=CC=C2N1O.O=C([O-])CCC(=O)[O-].O=C=O
Status: approved, chemically balanced.
Gene Ontology function: GO:0102717 DIBOA-glucoside oxygenase activity
Cross-references: MetaCyc RXN-6685; KEGG R08972

Enzymes curated in Swiss-Prot (1 proteins, 1 organisms):
- Zea mays (Maize): BX6, DIBOA-glucoside dioxygenase BX6 (Q84TC2; experimental; PMID:18192444)

Literature: PMID:18192444
